A schematic overview describing the target pathway and overall metabolic strategies for Zn-porphyrin production in C
Biosynthesis of organic photosensitizer Zn-porphyrin by diphtheria toxin repressor (DtxR)-mediated global upregulation of engineered heme biosynthesis pathway in Corynebacterium glutamicum. Young Jin Ko, et al. Sci Rep. 2018;8:14460. PMC6160403, F1

A schematic overview describing the target pathway and overall metabolic strategies for Zn-porphyrin production in C. glutamicum. (a) The heme biosynthesis pathway used in this study. Glucose indicates a major sole energy source used in this study for cell growth and porphyrin production. Glycolysis starting from glucose is a chain of reactions to form pyruvate, which enters tricarboxylic acid (TCA) cycle with acetyl-CoA. TCA cycle is a series of biochemical reactions providing essential biochemical intermediates, such as 2-oxoglutarate, succinyl-CoA, etc., for cellular energy production and amino acid biosynthesis containing l-glutamate and l-glycine. Zinc-porphyrin biosynthesis is initiated from l-glutamate. The red letter represents the gene overexpression in C. glutamicum. The T-shape and red X-shape denote the gene repression by the transcriptional regulator and inactivation of the HrrA protein by gene repression by the DtxR protein, respectively. The solid-line arrow and dashed-line arrow indicate the general metabolic pathway and abbreviated metabolic pathway, respectively. The green arrow denotes enhanced metabolic flux by the combinatorial overexpression of hemAM, hemL and dtxR genes. The width of each green arrow is proportional to the result of the mRNA expression level of heme biosynthesis genes when the DtxR protein was overexpressed with HemAM and HemL protein. Purple and black colored chemicals are the target product Zn-CP III and porphyrin chassis CP III, respectively. (b) The regulatory mechanism of the transcriptional regulator DtxR in C. glutamicum. The DtxR protein and HrrA protein bind in the promoter region in front of target genes, respectively, repress the gene expression of those,,. Major symbols were described in the dashed black line box. The black line arrow shows processing of regulatory mechanisms of the HrrA protein. Abbreviations: GSA, l-glutamate 1-semialdehyde; ALA, 5-aminolevulinic acid; PBG, porphobilinogen; HMB, hydroxymethylbilane; UPG III, uroporphyrinogen III; CPG III, coproporphyrinogen III; CP III, coproporphyrin III; Zn-CP III, zinc-coproporphyrin III; UP III, uroporphyrin III; HemA, glutamyl-tRNA reductase; HemL, glutamate-1-semialdehyde 2,1-aminomutase; HemB, porphobilinogen synthase; HemC, hydroxymethylbilane synthase; HemD, uroporphyrinogen-III synthase; HemE, uroporphyrinogen decarboxylase; HemY, coproporphyrinogen III oxidase; DtxR, diphtheria toxin repressor; HrrA, heme responsive regulator activator.

Text mining of the figure suggests these Homo sapiens genes: CP, F8
